Candidate Homo sapiens genes, from OCR of the figure and alias matching: TNF, IL1B, TCF7, MALAT1, DANCR, ZEB2-AS1, GAS5, NKILA, HOTAIR

Caption: Schematic illustration of JAK/STAT and IKK/NF-κB pathway linking inflammation and ncRNA transcription in TME. a Various inflammation-associated cytokines (IL-6/IL-8/IL-1β/TNF-α/IFNs) and chemokines bind directly to their receptors on cancer cell membrane and activate JAK tyrosine kinase. Activated JAK tyrosine kinase phosphorylates STAT. Phosphorylated STAT dimerizes and translocates into the nucleus, where it binds to the gene promoter regions and transcribes numerous ncRNAs. b In response to pro-inflammatory cytokines like TNF-α, IL-1β, IFNs, or chemokines, the formation of IKK protein complex, which consists of IKK-α, β, γ subunits, is activated. The IKK complex then phosphorylates the IκB subunit of NF-κB/IκB complex, thereby resulting in proteasomal degradation of IκB and the nuclear translocation of NF-κB dimers (p50/p65). The NF-κB (p50/p65) complex mediates the transcription of various noncoding genes through binding to their promoter regions
Paper: Noncoding RNAs as sensors of tumor microenvironmental stress. Yue Lv, et al. J Exp Clin Cancer Res. 2022;41:224. PMC9288030, F2
Pathway figure: Noncoding RNAs as sensors of tumor microenvironmental stress
